Glycerophospholipid metabolism in Chlamydia muridarum (strain MoPn / Nigg)

Class: Membrane lipid metabolism

Member: Glycerol-3-phosphate dehydrogenase [NAD(P)+], gene gpsA (TC_0087), UniProt Q9PLL2, EC 1.1.1.94
  dihydroxyacetone phosphate + NADH + H(+) => sn-glycerol 3-phosphate + NAD(+) [RHEA:11092]
  dihydroxyacetone phosphate + NADPH + H(+) => sn-glycerol 3-phosphate + NADP(+) [RHEA:11096]
  Location: Cytoplasm
  Function: Catalyzes the reduction of the glycolytic intermediate dihydroxyacetone phosphate (DHAP) to sn-glycerol 3-phosphate (G3P), the key precursor for phospholipid synthesis.
  Evidence for the pathway: by sequence model
